MNXR205230: reaction in the MetaNetX namespace

Reaction: 14,15-EET (MNXM1560303) + H2O (WATER) = 14,15-dihydroxy-(5Z,8Z,11Z)-eicosatrienoate (MNXM8021)
Mass and charge balanced.
Compounds:
- 14,15-EET (MNXM1560303; vmhM:C14771), C20H31O3, charge -1, SMILES CCCCCC1OC1C/C=C\C/C=C\CC=CCCCC(=O)[O-]
- H2O (WATER; mnx:WATER), H2O, charge 0, SMILES [H]O[H]
- 14,15-dihydroxy-(5Z,8Z,11Z)-eicosatrienoate (MNXM8021; chebi:84029), C20H33O4, charge -1, SMILES CCCCCC(O)C(O)C/C=C\C/C=C\C/C=C\CCCC(=O)[O-]

The same reaction in each source database:
- VMH HMR_0957: Water + 14,15-EET => 14,15-Dihydroxy-5Z,8Z,11Z-Eicosatrienoic Acid
